Upk1a: innate immunity interactions
Curated in InnateDB. Organism: Mus musculus.

Stat4 interacts with Upk1a (transcriptional regulation; Upk1a dna). chromatin immunoprecipitation array, CD4-positive helper T cell, PMID 19710469